PLCG2 (1-phosphatidylinositol 4,5-bisphosphate phosphodiesterase gamma-2, P16885), Homo sapiens

Lipid metabolism enzyme curated in SwissLipids (SLP:000000647). Curated reactions: 1.

1. H2O + 1,2-diacyl-sn-glycero-3-phospho-1D-myo-inositol-4,5-bisphosphate => 1D-myo-inositol 1,4,5-trisphosphate + 1,2-diacyl-sn-glycerol + H+ (RHEA:33180)